EC 1.20.4.2: methylarsonate reductase (BRENDA)
Reaction: methylarsonate + 2 glutathione = methylarsonite + glutathione disulfide + H2O
Class: Oxidoreductases > Acting on phosphorus or arsenic in donors > With disulfide as acceptor
Synonyms: GSTO1, GSTO2, MMA(V) reductase, monomethylarsonic acid (MMA V) reductase/hGSTO1, More, reductase, methylarsonate
MetaCyc pathways: arsenic detoxification (mammals)

Zakharyan, R.A.; Aposhian, H.V. Enzymatic reduction of arsenic compounds in mammalian systems: the rate-limiting enzyme of rabbit liver arsenic biotransformation is MMA(V) reductase (1999), Chem. Res. Toxicol., 12, 1278-1283.
Organisms: Homo sapiens, Oryctolagus cuniculus
Natural substrates and products: methylarsonate + glutathione -> methylarsonite + oxidized glutathione (rate-limiting enzyme in biotransformation of inorganic arsenite in rabbit liver) [Oryctolagus cuniculus]
Substrates and products: arsenate + glutathione -> arsenite + reduced glutathione [Oryctolagus cuniculus]; dimethylarsonate + glutathione -> dimethylarsonous acid [Oryctolagus cuniculus]; monomethylarsonate + glutathione -> monomethylarsonous acid + oxidized glutathione [Homo sapiens, Oryctolagus cuniculus]
Activators (+): dithiothreitol (stimulates) [Oryctolagus cuniculus]
KM: 2.1 mM for monomethylarsonate [Oryctolagus cuniculus]; 20.9 mM for dimethylarsonate [Oryctolagus cuniculus]; 109 mM for arsenate [Oryctolagus cuniculus]
Source tissue: liver [Homo sapiens, Oryctolagus cuniculus]
pH optimum: 8 [Oryctolagus cuniculus]
Purification: partial [Oryctolagus cuniculus]

Sampayo-Reyes, A.; Zakharyan, R.A.; Healy, S.M.; Aposhian, H.V. Monomethylarsonic acid reductase and monomethylarsonous acid in hamster tissue (2000), Chem. Res. Toxicol., 13, 1181-1186.
Organisms: Mesocricetus auratus
Substrates and products: monomethylarsonate + glutathione -> monomethylarsonous acid + oxidized glutathione
Source tissue: bladder; brain; heart; kidney; liver; lung; skin; spleen; testis

Zakharyan, R.A.; Sampayo-Reyes, A.; Healy, S.M.; Tsaprailis, G.; Board, P.G.; Liebler, D.C.; Aposhian, H.V. Human monomethylarsonic acid (MMA(V)) reductase is a member of the glutathione-S-transferase superfamily (2001), Chem. Res. Toxicol., 14, 1051-1057.
Organisms: Homo sapiens
Protein: GSTO1 (P78417)
Natural substrates and products: methylarsonate + glutathione -> methylarsonite + glutathione disulfide (rate limiting enzyme of inorganic arsenic metabolism)
Substrates and products: methylarsonate + glutathione -> methylarsonite + glutathione disulfide
Inhibitors (-): sodium deoxycholate
Localisation: cytoplasm
Source tissue: liver
Molecular weight: 28000 Da (SDS-PAGE)
pH optimum: 8-8.2
Purification: partial
Names used: identical to omega class glutathione-S-transferase (hGSTO1-1)

Marnell, L.L.; Garcia-Vargas, G.G.; Chowdhury, U.K.; Zakharyan, R.A.; Walsh, B.; Avram, M.D.; Kopplin, M.J.; Cebrian, M.E.; Silbergeld, E.K.; Aposhian, H.V. Polymorphisms in the human monomethylarsonic acid (MMA V) reductase/hGSTO1 gene and changes in urinary arsenic profiles (2003), Chem. Res. Toxicol., 16, 1507-1513.
Organisms: Homo sapiens
Protein: GSTO1 (P78417)
Natural substrates and products: methylarsonate + glutathione -> methylarsonite + glutathione disulfide (involved in biotransformation of arsenate)
Substrates and products: methylarsonate + glutathione -> methylarsonite + glutathione disulfide
Variants: naturally occurring mutations S86C, A140D, E155del, A236V, and E208K significantly decrease enzyme activity
Names used: monomethylarsonic acid (MMA V) reductase/hGSTO1

Schmuck, E.M.; Board, P.G.; Whitbread, A.K.; Tetlow, N.; Cavanaugh, J.A.; Blackburn, A.C.; Masoumi, A. Characterization of the monomethylarsonate reductase and dehydroascorbate reductase activities of Omega class glutathione transferase variants: implications for arsenic metabolism and the age-at-onset of Alzheimers and Parkinsons diseases (2005), Pharmacogenet. Genomics, 15, 493-501.
Organisms: Homo sapiens
Protein: GSTO1 (P78417) (isoforms GSTO1, GSTO2 and their natural polymorphisms. Enzyme has additionally thioltransferase, dehydroascorbate reductase and dimethylarsonate reductase activities)
Substrates and products: monomethylarsonate + glutathione -> monomethylarsonous acid + oxidized glutathione
Specific activity: 0.27 µmol/min/mg (GSTO1 mutant A140D, 30°C, pH 5.5); 0.33 µmol/min/mg (wild-type GSTO1, 30°C, pH 5.5); 0.39 µmol/min/mg (GSTO1 mutant E208K, 30°C, pH 5.5); 0.42 µmol/min/mg (wild-type GSTO1, 30°C, pH 5.5); 0.44 µmol/min/mg (GSTO2 mutant N142D, 30°C, pH 5.5); 0.65 µmol/min/mg (GSTO1 mutant DELTAE155, 30°C, pH 5.5); 0.67 µmol/min/mg (GSTO1 mutant DELTAE155/E208K, 30°C, pH 5.5)
Variants: A140D (isoform GSTO2, natural polymorphism, no significant alteration in monomethylarsonate reductase activity); DELTAE155 (isoform GSTO2, natural polymorphism, 90% increase in monomethylarsonate reductase activity); DELTAE155/E208K (isoform GSTO2, natural polymorphism, 100% increase in monomethylarsonate reductase activity, decrease in heat stability); E208K (isoform GSTO2, natural polymorphism, slight increase in monomethylarsonate reductase activity, decrease in heat stability); N142D (isoform GSTO2, natural polymorphism, no significant alteration in monomethylarsonate reductase activity)
Thermal stability: 60 °C (wild-type, 30 min, 60% residual activity. GSTO1 mutant E208K, 30 min, 80% residual activity, GSTO1 mutant DELTAE155/E208K, 30 min, no residual activity)
Names used: GSTO1; GSTO2